Schematic of the Pta-AckA pathway
Physiologically relevant small phosphodonors link metabolism to signal transduction. Alan J. Wolfe. Curr Opin Microbiol. ;13(2):204-209. PMC2847653, F1

(A) Schematic of the Pta-AckA pathway. CoASH, coenzyme A; acCoA, acetyl-CoA; Pi, inorganic phosphate; Pta, phosphotransacetylase; acP, acetyl phosphate; AckA, acetate kinase. (B) Schematic of a two-component pathway in which the response regulator (RR) possesses two distinct sources for its phosphoryl group: its cognate sensor kinase (SK) and acP. Note that some SKs also can function as RR phospho-aspartyl phosphatases, removing the phosphoryl group from the phosphorylated form of their cognate RR, and leading to formation of the unphosphorylated RR and Pi.
